Relations of Homo sapiens NAT1 in Comparative Toxicogenomics Database, through Pathway Commons
Pathway Commons computed the links between genes from records about chemicals. Many just mean that two genes share a chemical or a treatment in the cited papers.

NAT1 catalyses a step that follows the step catalysed by CYP1A1 [PMID 11505221, 16167840, 17279779, 29596660]; CYP1A2 [PMID 11505221, 16167840, 17279779, 17909072, 20192249, 29596660]; CYP1B1 [PMID 11505221, 17279779, 29596660]; CYP2C19 [PMID 11505221, 17279779, 29596660]; SLC19A1 [PMID 15627487, 16750224, 16900951]; SLCO1B1 [PMID 15627487, 21430235]; SLCO1B3 [PMID 15627487, 21430235]; SLCO2B1 [PMID 15627487, 21430235].
NAT1 changes the state of CHRNA7 [PMID 10082212, 25156213]; HPRT1 [PMID 22114069, 37097310]; PTK2 [PMID 22687995, 25156213].
NAT1 controls consumption of 1,4-phenylenediamine [PMID 15350687]; 3,4-dimethylaniline [PMID 33136180]; 4-aminobenzoic acid [PMID 11470991, 12618593, 14508638, 15627487, 15880531, 16003948 and 3 more]; 4-aminosalicylic acid [PMID 15627487, 16003948]; 4-chloroaniline [PMID 15627487]; N-hydroxy-PhIP [PMID 11505221, 29596660]; amine [PMID 15122594]; benzidine [PMID 33136180, 37097310]; biphenyl-4-amine [PMID 8425184, 12088197, 22010219]; folic acid [PMID 15627487]; mesalamine [PMID 15627487]; p-anisidine [PMID 15627487]; polycyclic arene [PMID 15122594]; procainamide [PMID 16003948].
NAT1 controls expression of H2AX [PMID 37097310].
NAT1 controls production of (-)-cotinine [PMID 25156213].
NAT1 has its expression controlled by NOG [PMID 27188386].
NAT1 has its state changed by ABCB1 [PMID 20591428, 32946573]; ALAD [PMID 20591428, 25728017]; ERCC6 [PMID 22835378, 25440059]; GCLC [PMID 18556457, 19515364, 20591428, 20810355]; GCLM [PMID 18560528, 20591428, 21925580]; GSS [PMID 20591428, 21967774]; GSTA1 [PMID 19515364, 20591428]; GSTM1 [PMID 19515364, 20591428, 25728017]; GSTP1 [PMID 18560528, 19515364, 20591428, 21967774]; GSTT1 [PMID 19515364, 20591428, 21967774]; MT1A [PMID 19515364, 20591428, 22233731]; MT1M [PMID 20591428, 22233731]; MT2A [PMID 20591428, 22233731]; MT4 [PMID 19515364, 20591428]; SELENOP [PMID 20591428, 21967774]; SLC11A2 [PMID 20591428, 25772431]; SLC22A8 [PMID 20591428, 32946573]; SLC39A8 [PMID 18556457, 20810355]; SLC3A2 [PMID 20591428, 28786956]; SP1 [PMID 18556457, 20810355]; VDR [PMID 20591428, 25728017].
NAT1 is affected by (-)-epigallocatechin 3-gallate [PMID 22079256]; 1,4-phenylenediamine [PMID 20406859]; 17beta-estradiol [PMID 19619570, 20660070, 23019147, 31614463]; 17beta-hydroxy-5alpha-androstan-3-one [PMID 29581250]; 2,2',4,4'-Tetrabromodiphenyl ether [PMID 19095052]; 2,3,7,8-tetrachlorodibenzodioxine [PMID 19619570, 21632981, 33387578]; 2-palmitoylglycerol [PMID 37199045]; Aloe emodin [PMID 16314733]; Aroclor 1254 [PMID 17851650]; CGP 52608 [PMID 28238834]; Dithiothreitol [PMID 22835378]; Mercury; N(alpha)-methyl-L-tryptophan [PMID 31054353]; N-hydroxy-2-acetamidofluorene [PMID 15720122, 19842618]; N-hydroxy-4-acetylaminobiphenyl [PMID 15720122]; N-nitrosodiethylamine [PMID 21527772, 24535843]; PhIP [PMID 31542801]; acetyl-CoA [PMID 22835378]; acrolein [PMID 32699268]; aflatoxin B1 [PMID 27153756, 31542801]; alizarin [PMID 34783865]; alpha-pinene [PMID 32699268]; aristolochic acid A [PMID 33212167]; baicalein [PMID 15796204]; benzo[a]pyrene [PMID 27901495, 31542801].
NAT1 is affected by benzo[a]pyrene diol epoxide I [PMID 19150397]; bisphenol A [PMID 31601247]; butyric acid [PMID 30439556]; cadmium dichloride; calcitriol [PMID 21592394]; carbamazepine [PMID 17112801]; copper(II) oxide [PMID 32285662]; cyanamide [PMID 22835378]; cyclosporin A [PMID 20106945, 23830897]; cylindrospermopsin [PMID 23726867]; deguelin [PMID 33512557]; dehydroepiandrosterone sulfate [PMID 11470991]; dicrotophos [PMID 28302478]; dihydrofolic acid [PMID 16003948]; dorsomorphin [PMID 27188386]; ethyl methanesulfonate [PMID 23649840]; folic acid [PMID 16003948]; formaldehyde [PMID 23649840]; fulvestrant [PMID 31601247]; hydrogen peroxide [PMID 15644493, 19248797, 22835378]; linsidomine [PMID 14672957]; mercury dibromide [PMID 26272509]; methotrexate [PMID 16003948]; methyl methanesulfonate [PMID 23649840]; methylmercury chloride [PMID 23179753, 27188386].
NAT1 is affected by methylmercury compound; niclosamide [PMID 36318118]; ozone [PMID 32699268, 35430440]; p-chloromercuribenzoic acid [PMID 26272509, 27188386]; paclitaxel [PMID 15015580, 17564303]; pentachlorophenol [PMID 11470991, 29596660]; peroxynitrous acid [PMID 14672957, 15644493]; phenylmercury acetate [PMID 26272509, 27188386]; potassium chromate [PMID 22079256]; progesterone [PMID 20660070]; pyrrolizidine alkaloid [PMID 26100227]; sodium arsenite [PMID 12016162, 25199682]; sulindac [PMID 11828994]; sunitinib [PMID 31533062]; testosterone [PMID 21592394]; urethane [PMID 28818685]; valproic acid [PMID 19101580, 23179753, 24935251, 25979313, 26272509, 27188386 and 1 more]; volatile organic compound [PMID 32699268]; wogonin [PMID 15816529].
NAT1 is in a complex with RORA.